LIG3: innate immunity interactions
Curated in InnateDB. Organism: Homo sapiens.

EED interacts with LIG3 (physical association). anti bait coimmunoprecipitation, epithelial cell, prostate gland, PMID 24457600; affinity chromatography technology, PMID 24457600
PLCG1 interacts with LIG3 (physical association). peptide array, PMID 17474147